RHEA:73535: CDP(out) + UTP(in) = CDP(in) + UTP(out)

Left side:
- CDP [CDP(3−)] (outside): CHEBI:58069; formula C9H12N3O11P2, charge -3; SMILES Nc1ccn([C@@H]2O[C@H](COP(=O)([O-])OP(=O)([O-])[O-])[C@@H](O)[C@H]2O)c(=O)n1
- UTP [UTP(4−)] (inside): CHEBI:46398; formula C9H11N2O15P3, charge -4; SMILES O=c1ccn([C@@H]2O[C@H](COP(=O)([O-])OP(=O)([O-])OP(=O)([O-])[O-])[C@@H](O)[C@H]2O)c(=O)[nH]1
Right side:
- CDP [CDP(3−)] (inside): CHEBI:58069; formula C9H12N3O11P2, charge -3; SMILES Nc1ccn([C@@H]2O[C@H](COP(=O)([O-])OP(=O)([O-])[O-])[C@@H](O)[C@H]2O)c(=O)n1
- UTP [UTP(4−)] (outside): CHEBI:46398; formula C9H11N2O15P3, charge -4; SMILES O=c1ccn([C@@H]2O[C@H](COP(=O)([O-])OP(=O)([O-])OP(=O)([O-])[O-])[C@@H](O)[C@H]2O)c(=O)[nH]1
Reaction SMILES (left to right): NC1=NC(=O)N([C@@H]2O[C@H](COP(=O)([O-])OP(=O)([O-])[O-])[C@@H](O)[C@H]2O)C=C1.O=C1C=CN([C@@H]2O[C@H](COP(=O)([O-])OP(=O)([O-])OP(=O)([O-])[O-])[C@@H](O)[C@H]2O)C(=O)N1>>NC1=NC(=O)N([C@@H]2O[C@H](COP(=O)([O-])OP(=O)([O-])[O-])[C@@H](O)[C@H]2O)C=C1.O=C1C=CN([C@@H]2O[C@H](COP(=O)([O-])OP(=O)([O-])OP(=O)([O-])[O-])[C@@H](O)[C@H]2O)C(=O)N1
Status: approved, transport across a membrane, chemically balanced.

Enzymes curated in Swiss-Prot (3 proteins, 3 organisms):
- Homo sapiens (Human): SLC25A33, Solute carrier family 25 member 33 (Q9BSK2; experimental; PMID:25320081)
- Bos taurus (Bovine): SLC25A33, Solute carrier family 25 member 33 (Q1LZB3; by similarity)
- Mus musculus (Mouse): Slc25a33, Solute carrier family 25 member 33 (Q3TZX3; by similarity)

Literature: PMID:25320081
